Organism: Homo sapiens
Source: PhosphoSitePlus regulatory sites

Modified sites with a known effect (1):
- S207 phosphorylation: VKLGMTNsH______ | process: cell growth, altered | PMID 16557002

Protein: HBEGF (heparin binding EGF like growth factor)
Protein type: Cell surface; Membrane protein, integral
UniProt: Q99075
